Reaction: alpha-Amino acid <-> NH3 + 2,3-Ene acid (SABIO-RK)
Pathways: Nitrogen metabolism
KEGG Reaction: R06132